Caption: In the latent state, the 5′LTR NF-κB and NFAT binding sites are occupied by inactive p50 homodimers, while the active p50/p65 NF-κB isoform is bound to IκB and sequestered in the cytoplasm. NFAT is phosphorylated and also remains in the cytoplasm. Histone deacetylases are recruited to the 5′LTR and repress transcriptional activity. Additional mechanisms of latency that are not pharmacologic targets in pilot clinical trials have been omitted for clarity. Disulfiram (green arrows) blocks the activity of the Akt-inhibitory protein PTEN. Akt signaling pathway activation results in release of the active positive transcription elongation factor b (p-TEFb, not shown) as well as phosphorylation of IKK and subsequent degradation of IκB, which allows the p50/p65 NF-κB isoform to enter the nucleus, bind to the 5′LTR and induce transcription. Cytoplasmic PKC isoforms are activated by PKC agonists and also target IκB for degradation (blue arrows), which leads to active NF-κB entry into the nucleus. Stimulation of the T cell receptor (TCR) leads to cellular activation (orange arrows), which results in translocation of both transcription factors NF-κB and NFAT into the nucleus. Histone deacetylase inhibitors (HDACi, brown arrows) block the activity of histone deacetylases and lead to acetylation of Nuc-0 and Nuc-1. Active NF-κB bound to the 5′LTR leads to the recruitment of histone acetyltransferases (HATs).Figure adapted from Xing S. et al Drug Discov. Today 2013 [ref ] and Van Lint C. et al Retrovirology 2013 [ref ]
Paper: HIV-1 Eradication: Early Trials (and Tribulations). Adam M Spivak, et al. Trends Mol Med. ;22(1):10-27. PMC5889129, F2
Pathway figure: HIV-1 Eradication: Early Trials (and Tribulations)
